Pathway figure: (A–D) Biological networks
Paper: Integrated Datasets of Proteomic and Metabolomic Biomarkers to Predict Its Impacts on Comorbidities of Type 2 Diabetes Mellitus. Amrita K Cheema, et al. Diabetes Metab Syndr Obes. 2020;13:2409-2431. PMC7354282, F9

Caption: (A–D) Biological networks. The top four networks are showing interactions between dysregulated genes, functions, diseases, and upstream regulators in T2DM. Details are displayed in each figure. (A) NW1: The network displays cellular components, inflammatory responses, and neurological diseases. The network displays the canonical pathway and cellular components regulated by the DRGs. The upregulated (red) and downregulated (green) associated with dementia as a neurological complication of T2DM. (B) NW2: The network displays lipid metabolism, molecular transport, and small molecular biochemistry. The network displays the cellular functions and process (fatty acid metabolism, efflux of cholesterol) and inflammatory responses (IR) regulated by the DRGs. The upregulated (red) and downregulated (green) associated with dyslipidemia and glucose metabolic disorders and Alzheimer’s as neurological complications of T2DM. (C) NW3: The network displays developmental disorders, humoral immune response, and inflammatory responses. The network displays the canonical pathway and cellular process regulated by the DRGs. The upregulated (red) and downregulated (green) associated with immunodeficiency and rheumatoid arthritis as connective tissue disorders as a complication of T2DM. (D) NW4: The network displays cell to cell signaling and interaction cellular movements and inflammatory responses. The network displays the canonical pathway and cellular process regulated by the DRGs. The upregulated (red) and downregulated (green) associated with severe renal, hepatic, and cardiac injuries as complication of T2DM.
